Tetrahydrofolate interconversion in Polynucleobacter asymbioticus (strain DSM 18221 / CIP 109841 / QLW-P1DMWA-1) (Polynucleobacter necessarius subsp. asymbioticus)

Class: One-carbon metabolism

Member: Bifunctional protein FolD, gene folD (Pnuc_0731), UniProt A4SWT5, EC 1.5.1.5, 3.5.4.9
  (6R)-5,10-methylene-5,6,7,8-tetrahydrofolate + NADP(+) = (6R)-5,10-methenyltetrahydrofolate + NADPH [RHEA:22812]
  (6R)-5,10-methenyltetrahydrofolate + H2O = (6R)-10-formyltetrahydrofolate + H(+) [RHEA:23700]
  Function: Catalyzes the oxidation of 5,10-methylenetetrahydrofolate to 5,10-methenyltetrahydrofolate and then the hydrolysis of 5,10-methenyltetrahydrofolate to 10-formyltetrahydrofolate.
  Evidence for the pathway: by sequence model
Member: Serine hydroxymethyltransferase, gene glyA (Pnuc_0279), UniProt A4SVI6, EC 2.1.2.1
  (6R)-5,10-methylene-5,6,7,8-tetrahydrofolate + glycine + H2O = (6S)-5,6,7,8-tetrahydrofolate + L-serine [RHEA:15481]
  Cofactors: pyridoxal 5'-phosphate
  Location: Cytoplasm
  Evidence for the pathway: by sequence model
